6 reactions in ModelSEED biochemistry, ordered through shared intermediates.

1. L-Lysine + H+ => CO2 + Cadaverine
  L-lysine carboxy-lyase (cadaverine-forming), rxn00322; EC 4.1.1.18
2. Cadaverine + Deaminated-Amine-Donors <=> H2O + H+ + Piperideine + Aminated-Amine-Donors
  RXN-10853.c, rxn21158; EC 2.6.1.-
3. 2-Oxoglutarate + 5-Aminopentanoate <=> L-Glutamate + 5-Oxopentanoate
  5-Aminopentanoate:2-oxoglutarate aminotransferase, rxn01631; EC 2.6.1.48; dG'0 -0.1 +/- 0.5 kcal/mol (eQuilibrator)
4. H2O + NADP + 5-Oxopentanoate => NADPH + 2 H+ + Glutarate
  RXN-8182.c, rxn24668; EC 1.2.1.20; dG'0 -9.0 +/- 0.4 kcal/mol (eQuilibrator)
5. Succinyl-CoA + Glutarate <=> Succinate + Glutaryl-CoA
  unnamed reaction, rxn43527; dG'0 -0.2 +/- 0.4 kcal/mol (eQuilibrator)
6. NADH + 2 H+ + 5-Aminopentanoate => 2 H2O + NAD + Piperideine
  RXN-10854.c, rxn12742; EC 1.5.1.-

The MetaCyc pathway above is L-lysine degradation X.
Classes: L-lysine Degradation; Proteinogenic Amino Acid Degradation; Amino Acid Degradation; Degradation/Utilization/Assimilation
Contains: L-lysine degradation I